# UxuR DNA-binding transcriptional repressor (Uxu operon transcriptional regulator, uxuR, UniProt P39161)

Organism: Escherichia coli K-12

## Reactions it takes part in
UxuR DNA-binding transcriptional repressor => UxuR DNA-binding transcriptional repressor

## Function
Repressor for the uxuRBA operon.